Candidate Homo sapiens genes, from OCR of the figure and alias matching: DANCR, SMAD4, CTNNB1, ALDH1A1
Candidate Mus musculus genes, from OCR of the figure and alias matching: Dancr, Smad4, Smad3, Smad2, Ctnnb1, Aldh1a1

Caption: Transcriptional regulation of ALDH1A1.ALDH1A1 promoter can be activated by several molecular pathways: 1) Wnt pathway regulating ALDH1A1 through β-catenin and T-cell factor (TCF)-dependent transcription; 2) Transforming growth factor β (TGF-β) - downregulating ALDH1A1 in Smad4-dependent manner; 3) Mucin 1-C (MUC1-C) inducing extracellular-signal-regulated kinase (ERK) signalling and phosphorylating CCAAT enhancer-binding protein (C/EBPβ), which leads to induction of ALDH1A1 expression.TGF-β. Negative regulation of ALDH1A1 by TGF-β through Smad4 binding was shown in pancreatic adenocarcinoma cells. Suppression of Smad4 by specific si-RNA upregulated the expression of ALDH1A1, and overexpression of Smad4 downregulated it, leading to the decrease of the ALDH+ population and their tumour-initiating activity .Wnt/ β- catenin. Suppression of β-catenin through specific siRNA resulted in a reduction of the ALDH+ cell population of prostate cancer progenitors. It sensitized it to radiation, proving that the Wnt pathway directly regulates ALDH1A1 through β-catenin/TCF dependent transcription . Following study of ALDH+ cervical cancer cells revealed that ALDH expression could be triggered by β-catenin through a Wnt/Frizzled-independent mechanism, and this effect is downstream of AKT activity. Pharmacological inhibition of AKT reduced the active form of the β-catenin and inactive form of GSK3 in ALDH+ cells and reduced ALDH protein level and activity .Mucin 1. In breast cancers, MUC1-C induced ERK-mediated phosphorylation and activation of the C/EBPβ transcription factor, forming the complex on the ALDH1A1 promoter and activating it. .Long ncRNA. The effect of DANCR is described in .Abbreviations: C/EBPβ - CCAAT/enhancer-binding protein β, ERK - extracellular signal-regulated kinase, GSK3 - glycogen synthase kinase-3, TCF - T-cell factor, TGF-β - Transforming growth factor β.
Paper: Aldehyde dehydrogenase 1A1 and 1A3 isoforms – mechanism of activation and regulation in cancer. M. Poturnajova, et al. Cell Signal. 2021 Nov;87:110120. PMC8505796, F2
Pathway figure: Aldehyde dehydrogenase 1A1 and 1A3 isoforms – mechanism of activation and regulation in cancer
